MNXR134600: R06064

Reaction: (S)-5-hydroxyisourate (MNXM1137) + H2O (WATER) = CO2 (MNXM13) + allantoin (MNXM738834)
Mass and charge balanced.

The same reaction in each source database:
- BiGG RE3352C: Allantoin + CO2 CO2 = H2O H2O + 5-Hydroxyisourate
- ModelSEED rxn04133 (R06064): H2O + 5-Hydroxyisourate = CO2 + Allantoin
- VMH RE3352C: Water + 5-Hydroxyisourate => Carbon dioxide + Allantoin
